AKAP6 (Homo sapiens): relations recorded in Comparative Toxicogenomics Database
Pathway Commons computed the links between genes from records about chemicals. Many just mean that two genes share a chemical or a treatment in the cited papers.

AKAP6 has its expression controlled by TGFB1 [PMID 30165855].
AKAP6 has its state changed by AQP7 [PMID 11972053, 32406909]; AQP9 [PMID 11972053, 19341753, 32406909]; AS3MT [PMID 28537708, 32406909]; CTSL [PMID 23968587, 32406909]; GSTO1 [PMID 16930657, 32406909]; PNP [PMID 12928150, 19248796, 32406909]; SLCO1B1 [PMID 16479312, 32406909].
AKAP6 is affected by 17beta-estradiol [PMID 30165855]; 2,3,7,8-tetrachlorodibenzodioxine [PMID 11007951, 32109520]; 4,4'-sulfonyldiphenol [PMID 31601247]; Aflatoxin B2 alpha [PMID 30157460]; CGP 52608 [PMID 28238834]; N-Nitrosopyrrolidine [PMID 32234424]; O-methyleugenol [PMID 32234424]; S-(1,2-dichlorovinyl)-L-cysteine [PMID 35811015]; aristolochic acid A [PMID 33212167]; arsenite(3-) [PMID 32406909]; benzo[a]pyrene [PMID 27901495, 32234424]; bis(2-ethylhexyl) phthalate [PMID 31163220]; bisphenol A [PMID 31601247]; curcumin [PMID 18421014]; cycloheximide [PMID 11007951]; doxorubicin [PMID 29803840]; fulvestrant [PMID 31601247]; lead(0) [PMID 28903495]; lipopolysaccharide [PMID 35811015]; sunitinib [PMID 31533062]; testosterone [PMID 33359661]; triclosan [PMID 30510588].
AKAP6 is in a complex with G3BP1; RORA.